Pathway figure: Insulin/IGF-1 signaling and regulation
Paper: Targeting tissue-specific metabolic signaling pathways in aging: the promise and limitations. Fang Hu, et al. Protein Cell. 2014 Jan;5(1):21-35. PMC3938851, F1
Possible Homo sapiens genes, matched automatically to the figure's text: IGF1, IRS1, TSC2, TSC1, RHEB, ULK1, GRB10

Caption: Insulin/IGF-1 signaling and regulation. The binding of insulin or IGF-1 to the membrane receptors leads to the activation of the PI 3-kinase/Akt signaling pathway and subsequent downstream events such as phosphorylation of FOXO1 and activation of the mTORC1 signaling pathway, which regulate many important cellular events such as mRNA translation, protein synthesis, cell cycle progression, metabolism, and aging
